UMP biosynthesis via salvage pathway in Borrelia garinii subsp. bavariensis (strain ATCC BAA-2496 / DSM 23469 / PBi) (Borreliella bavariensis)

Class: Pyrimidine metabolism

Sub-pathway: UMP from uridine
Step 1 of 1: Uridine kinase, gene udk (BG0015), UniProt Q662Z7, EC 2.7.1.48
  uridine + ATP = UMP + ADP + H(+) [RHEA:16825]
  cytidine + ATP = CMP + ADP + H(+) [RHEA:24674]
  Location: Cytoplasm
  Evidence for the pathway: by sequence model
